Organism: Alkalilimnicola ehrlichii (strain ATCC BAA-1101 / DSM 17681 / MLHE-1)

Member: Phosphate acyltransferase, gene plsX (Mlg_1424), UniProt Q0A8R4, EC 2.3.1.274
  a fatty acyl-[ACP] + phosphate = an acyl phosphate + holo-[ACP] [RHEA:42292]
  Location: Cytoplasm
  Evidence for the pathway: by sequence model

Pathway: phospholipid metabolism (lipid metabolism) in Alkalilimnicola ehrlichii (strain ATCC BAA-1101 / DSM 17681 / MLHE-1).
